IGHV3-23 (immunoglobulin heavy variable 3-23)
Signalling relations curated in SPIKE. Organism: Homo sapiens.

Upstream: ARID3A regulates (effect not stated) IGHV3-23 by transcription regulation [Goebel 2002, PMID 12193717]